A drug

Properties
  Formula: (C24H24F2N8O2)2. C6H10O4
  Exact mass: 1134.4560
  Mol weight: 1135.13

Efficacy
  Antineoplastic, Extracellular signal-regulated kinase inhibitor

Targets
  ERK

Pathways of the targets
  MAPK signaling pathway (hsa04010)
  Ras signaling pathway (hsa04014)
  Pathways in cancer (hsa05200)

This drug is Tizaterkib adipate (USAN).
KEGG drug D12922

Classification
  Target-based classification of drugs > Protein kinases > Serine/threonine kinases > CMGC group > ERK

Comment
  Chemical structure group: DG03312

Cross-references
  CAS: 2097416-93-6
  PubChem: 497621335
